MNXR191803: RXN8J2-3.c

Reaction: (S)-malyl alpha-D-glucosaminide + L-cysteine = bacillithiol + H2O
Mass and charge balanced.
Compounds:
- (S)-malyl alpha-D-glucosaminide (MNXM1092994; chebi:64871), C10H16NO9, charge -1, SMILES [NH3+][C@H]1[C@@H](O[C@@H](CC(=O)[O-])C(=O)[O-])O[C@H](CO)[C@@H](O)[C@@H]1O
- L-cysteine (MNXM738068; chebi:35235), C3H7NO2S, charge 0, SMILES [NH3+][C@@H](CS)C(=O)[O-]
- bacillithiol (MNXM43231; chebi:64876), C13H21N2O10S, charge -1, SMILES [NH3+][C@@H](CS)C(=O)N[C@H]1[C@@H](O[C@@H](CC(=O)[O-])C(=O)[O-])O[C@H](CO)[C@@H](O)[C@@H]1O
- H2O (WATER; mnx:WATER), H2O, charge 0, SMILES [H]O[H]

The same reaction in each source database:
- Rhea 33427: (S)-malyl alpha-D-glucosaminide + L-cysteine = bacillithiol + H2O
- ModelSEED rxn27005 (RXN8J2-3.c): L-Cysteine + GlcN-Mal = H2O + BSH
